Organisms with evidence: Oryza sativa
Source: MetaCyc

Reactions in order:
1. ent-sandaracopimaradiene + a reduced [NADPH-hemoprotein reductase] + oxygen => ent-sandaracopimaradien-3β-ol + an oxidized [NADPH-hemoprotein reductase] + H2O (EC 1.14.14.70)
   enzyme: ent-sandaracopimaradiene 3-hydroxylase, gene not recorded (protein diterpene olefin hydroxylase); activated by (-)-methyl jasmonate
   enzyme: ent-sandaracopimaradiene 3-hydroxylase [Oryza sativa], encoded by CYP701A8
2. ent-sandaracopimaradien-3β-ol + a reduced [NADPH-hemoprotein reductase] + oxygen => oryzalexin D + an oxidized [NADPH-hemoprotein reductase] + H2O (EC 1.14.14.123)
   enzyme: 3α-hydroxy-ent-sandaracopimardiene 7β-monooxygenase [Oryza sativa], encoded by CYP76M8 (Os02g0569400); activated by (-)-methyl jasmonate
3. ent-sandaracopimaradien-3β-ol + a reduced [NADPH-hemoprotein reductase] + oxygen => oryzalexin E + an oxidized [NADPH-hemoprotein reductase] + H2O (EC 1.14.14.122)
   enzyme: 3α-hydroxy-ent-sandaracopimardiene 9β-monooxygenase, gene not recorded (protein cytochrome P450 dependent ent-sandaracopimardiene 9β-hydroxylase); activated by (-)-methyl jasmonate
   enzyme: 3alpha-hydroxy-ent-sandaracopimardiene 9beta-monooxygenase [Oryza sativa], encoded by CYP76M6
   follows step 1
4. ent-sandaracopimaradiene + a reduced [NADPH-hemoprotein reductase] + oxygen => 7β-hydroxy-ent-sandaracopimaradiene + an oxidized [NADPH-hemoprotein reductase] + H2O (EC 1.14.14.-)
   enzyme: ent-sandaracopimardiene 7β-monooxygenase, gene not recorded (protein cytochrome P450 dependent ent-sandaracopimardiene 9β-hydroxylase); activated by (-)-methyl jasmonate
   enzyme: ent-sandaracopimaradiene 7β-hydroxylase [Oryza sativa], encoded by CYP76M8 (Os02g0569400); activated by (-)-methyl jasmonate
   enzyme: ent-sandaracopimaradiene 7beta-hydroxylase [Oryza sativa], encoded by CYP76M6
5. 7β-hydroxy-ent-sandaracopimaradiene + a reduced [NADPH-hemoprotein reductase] + oxygen => oryzalexin D + an oxidized [NADPH-hemoprotein reductase] + H2O (EC 1.14.14.-)
   enzyme: 7β-hydroxy-ent-sandaracopimaradiene 3-hydroxylase, gene not recorded (protein diterpene olefin hydroxylase); activated by (-)-methyl jasmonate
   enzyme: 7β-hydroxy-sandaracopimradiene hydroxylase [Oryza sativa], encoded by CYP701A8

Genes (3): CYP701A8, CYP76M8, CYP76M6

This is the pathway oryzalexin D and E biosynthesis

Identifier: PWY-7478
Pathway class: Terpenoid Phytoalexin Biosynthesis
Linked pathways: oryzalexin D -> oryzalexin A, B, and C biosynthesis; ent-sandaracopimaradiene -> diterpene phytoalexins precursors biosynthesis
Expected taxonomic range: Magnoliopsida
Expected taxonomic range: Magnoliopsida
